Amidophosphoribosyltransferase (gene PPAT, UniProt Q06203, HMDBP00331, locus 4q12); also called ATase, GPAT, Glutamine phosphoribosylpyrophosphate amidotransferase

Organism: Homo sapiens
EC: 2.4.2.14
General function: Involved in amidophosphoribosyltransferase activity
Domains: GATase_2 (PF00310), Pribosyltran (PF00156)

Reactions:
reaction R01072 (experimental data)

Pathways:
2-Hydroxyglutric Aciduria (D And L Form) (SMP00136); 4-Hydroxybutyric Aciduria/Succinic Semialdehyde Dehydrogenase Deficiency (SMP00243); Adenine phosphoribosyltransferase deficiency (APRT) (SMP00535); Adenosine Deaminase Deficiency (SMP00144); Adenylosuccinate Lyase Deficiency (SMP00167); AICA-Ribosiduria (SMP00168); Alanine, aspartate and glutamate metabolism (map00250); Azathioprine Action Pathway (SMP00427); Glutamate Metabolism (SMP00072); Gout or Kelley-Seegmiller Syndrome (SMP00365); Homocarnosinosis (SMP00385); Hyperinsulinism-Hyperammonemia Syndrome (SMP00339); IMP biosynthesis via de novo pathway; Lesch-Nyhan Syndrome (LNS) (SMP00364); Mercaptopurine Action Pathway (SMP00428); Mercaptopurine Metabolism Pathway (SMP00609); Mitochondrial DNA depletion syndrome (SMP00536); Molybdenum Cofactor Deficiency (SMP00203); Myoadenylate deaminase deficiency (SMP00537); Purine metabolism (map00230); Purine metabolism (map00230); Purine Nucleoside Phosphorylase Deficiency (SMP00210); Succinic semialdehyde dehydrogenase deficiency (SMP00567); Thioguanine Action Pathway (SMP00430); Xanthine Dehydrogenase Deficiency (Xanthinuria) (SMP00220); Xanthinuria type I (SMP00512); Xanthinuria type II (SMP00513)

Associated metabolites:
Magnesium; L-Glutamine (PMID 17355124, 17355125); 5-Phosphoribosylamine; Pyrophosphate; L-Glutamic acid; Phosphoribosyl pyrophosphate; Water

Gene Ontology:
Biological process: purine nucleobase metabolic process; purine nucleotide biosynthetic process; cellular response to insulin stimulus; protein homotetramerization; purine ribonucleoside monophosphate biosynthetic process; organ regeneration; lactation; maternal process involved in female pregnancy; glutamine metabolic process; purine nucleobase biosynthetic process; nucleoside metabolic process; 'de novo' IMP biosynthetic process
Cellular component: cytosol
Function: catalytic activity; transferase activity; transferase activity, transferring glycosyl groups; transferase activity, transferring pentosyl groups; amidophosphoribosyltransferase activity
Molecular function: metal ion binding; 4 iron, 4 sulfur cluster binding; amidophosphoribosyltransferase activity
Process: metabolic process; nitrogen compound metabolic process; cellular nitrogen compound metabolic process; nucleobase, nucleoside, nucleotide and nucleic acid metabolic process; nucleobase, nucleoside and nucleotide metabolic process; cellular metabolic process; cellular aromatic compound metabolic process; nucleobase metabolic process; purine base metabolic process; purine base biosynthetic process; nucleoside metabolic process

References:
PMID 15489334, PMID 19608861, PMID 8380692, PMID 8106516